Kinetic measurements of one enzymatic reaction
Rattus norvegicus: sterol 14alpha-demethylase (EC 1.14.14.154), Cyp51a1 (Q64654). Source: Purification and characterization of rat sterol 14-demethylase P450 (CYP51) expressed in Escherichia coli (PMID 10544287).
  forward direction

Reaction: Fluconazole + CYP51m <-> Enzyme-inhibitor complex (SABIO-RK)